Organism: Streptomyces coelicolor (strain ATCC BAA-471 / A3(2) / M145)

Member: Assimilatory nitrate reductase, gene nasA (SCO2473), UniProt Q9L2E6, EC 1.7.7.2
  nitrite + 2 oxidized [2Fe-2S]-[ferredoxin] + H2O = nitrate + 2 reduced [2Fe-2S]-[ferredoxin] + 2 H(+) [RHEA:21828]
  Cofactors: [4Fe-4S] cluster, Mo-bis(molybdopterin guanine dinucleotide)
  Evidence for the pathway: by similarity

Pathway: nitrate reduction (assimilation) (nitrogen metabolism) in Streptomyces coelicolor (strain ATCC BAA-471 / A3(2) / M145).
